PAK3 (p21 protein (Cdc42/Rac)-activated kinase 3)
Signalling relations curated in SPIKE. Organism: Homo sapiens.

- Member of: PAK (family)
- Upstream: RAC2 activates (+) PAK3 by physical interaction [Liu 2010, PMID 20960100]
- Interacts with: CDC42 (Y2H) [PMID 20936779]